Organism: Mus musculus

Receptors in cell-cell communication lists:
1. Lrp2 (Low-density lipoprotein receptor-related protein 2): listed by Baccin 2020, Cain 2020, ConnectomeDB2025, LIANA mouse consensus, Skelly 2018; inferred from the human pair; secreted ligand; curators' verdict: not expressed; PMID 8898021, 11158855
2. B2m+Fcgrt: listed by LIANA mouse consensus
3. Fcgrt (IgG receptor FcRn large subunit p51): listed by ConnectomeDB2025; inferred from the human pair; PMID 16605266

Ligand: Alb
Protein name: Albumin